Organism: Mus musculus
Source: CORUM 5.0

Subunits:
1. Sgca
2. Sgcb
3. Sgcd
4. Sgcg
5. Sspn

Complex: Sarcoglycan-sarcospan-complex SG-SPN